Organism: Rattus norvegicus
Source: CORUM 5.0

Subunits:
- Cobl
- Pacsin1
- Wasl

Complex: Cobl-Pacsin1-Wasl complex